P300/PCAF
Type: complex
Organism: Homo sapiens
Identifier: SIGNOR-C7
Members: EP300, CREBBP, KAT2B

Targets:
- P300/PCAF (complex) up-regulates the activity of SMAD2 by acetylation at Lys19. PMID 17074756
- P300/PCAF (complex) up-regulates SMAD2 by binding. PMID 15009097
- P300/PCAF (complex) up-regulates SMAD3 by binding. PMID 15009097